Candidate Homo sapiens genes, from OCR of the figure and alias matching: CD4, IFNG, CALR, PDIA3, ALB, CIITA

Caption: Differential regulation of genes in the antigen presentation pathway in neonates and school-age children with septic shock versus age-matched controls. An illustrative example of the downregulated pathway shown in is demonstrated. Greater intensity of green color represents greater degree of downregulation in gene expression.
Paper: The Influence of Developmental Age on the Early Transcriptomic Response of Children with Septic Shock. James L Wynn, et al. Mol Med. 2011 Nov-Dec;17(11-12):1146-1156. PMC3321808, F5
Pathway figure: Differential regulation of genes in the antigen presentation pathway in neonates and school-age children with septic shock versus age-matched controls
